Putrescine biosynthesis via agmatine pathway in Bacillus anthracis

Class: Amine and polyamine biosynthesis

Sub-pathway: putrescine from agmatine
Step 1 of 1: Agmatinase, gene speB (BA_5617), UniProt Q81JT1, EC 3.5.3.11
  agmatine + H2O = urea + putrescine [RHEA:13929]
  Cofactors: Mn(2+)
  Function: Catalyzes the formation of putrescine from agmatine.
